ELK1 (ETS domain-containing protein Elk-1, ELK1, UniProt P19419)

Organism: Homo sapiens

Reactions it takes part in:
Mitogen-activated protein kinase 3 => ELK1

Regulation:
Mitogen-activated protein kinase activates (+) ELK1
[Phosphate:Mitogen-activated protein kinase 1] activates (+) [Phosphate:Early growth response protein 1:ELK1]
[Phosphate:Early growth response protein 1:ELK1] activates (+) Lutropin subunit beta
[Phosphate:Early growth response protein 1:ELK1] activates (+) Glycoprotein hormones alpha chain
[Phosphate:Early growth response protein 1:ELK1] activates (+) Follitropin subunit beta

Function:
Transcription factor that binds to purine-rich DNA sequences. Forms a ternary complex with SRF and the ETS and SRF motifs of the serum response element (SRE) on the promoter region of immediate early genes such as FOS and IER2. Induces target gene transcription upon JNK-signaling pathway stimulation (By similarity).